ICD-10 International Classification of Diseases (part 11 of 14)
KEGG BRITE hierarchy br08410

19. Injury, poisoning and certain other consequences of external causes (S00-T98)
    T83.6  Infection and inflammatory reaction due to prosthetic device, implant and graft in genital tract
    T83.8  Other complications of genitourinary prosthetic devices, implants and grafts
    T83.9  Unspecified complication of genitourinary prosthetic device, implant and graft
  T84  Complications of internal orthopaedic prosthetic devices, implants and grafts
    T84.0  Mechanical complication of internal joint prosthesis
    T84.1  Mechanical complication of internal fixation device of bones of limb
    T84.2  Mechanical complication of internal fixation device of other bones
    T84.3  Mechanical complication of other bone devices, implants and grafts
    T84.4  Mechanical complication of other internal orthopaedic devices, implants and grafts
    T84.5  Infection and inflammatory reaction due to internal joint prosthesis
    T84.6  Infection and inflammatory reaction due to internal fixation device [any site]
    T84.7  Infection and inflammatory reaction due to other internal orthopaedic prosthetic devices, implants and grafts
    T84.8  Other complications of internal orthopaedic prosthetic devices, implants and grafts
    T84.9  Unspecified complication of internal orthopaedic prosthetic device, implant and graft
  T85  Complications of other internal prosthetic devices, implants and grafts
    T85.0  Mechanical complication of ventricular intracranial (communicating) shunt
    T85.1  Mechanical complication of implanted electronic stimulator of nervous system
    T85.2  Mechanical complication of intraocular lens
    T85.3  Mechanical complication of other ocular prosthetic devices, implants and grafts
    T85.4  Mechanical complication of breast prosthesis and implant
    T85.5  Mechanical complication of gastrointestinal prosthetic devices, implants and grafts
    T85.6  Mechanical complication of other specified internal prosthetic devices, implants and grafts
    T85.7  Infection and inflammatory reaction due to other internal prosthetic devices, implants and grafts
    T85.8  Other complications of internal prosthetic devices, implants and grafts, not elsewhere classified
    T85.9  Unspecified complication of internal prosthetic device, implant and graft
  T86  Failure and rejection of transplanted organs and tissues
    T86.0  Bone-marrow transplant rejection
    T86.1  Kidney transplant failure and rejection
    T86.2  Heart transplant failure and rejection
    T86.3  Heart-lung transplant failure and rejection
    T86.4  Liver transplant failure and rejection
    T86.8  Failure and rejection of other transplanted organs and tissues
    T86.9  Failure and rejection of unspecified transplanted organ and tissue
  T87  Complications peculiar to reattachment and amputation
    T87.0  Complications of reattached (part of) upper extremity
    T87.1  Complications of reattached (part of) lower extremity
    T87.2  Complications of other reattached body part
    T87.3  Neuroma of amputation stump
    T87.4  Infection of amputation stump
    T87.5  Necrosis of amputation stump
    T87.6  Other and unspecified complications of amputation stump
  T88  Other complications of surgical and medical care, not elsewhere classified
    T88.0  Infection following immunization
    T88.1  Other complications following immunization, not elsewhere classified
    T88.2  Shock due to anaesthesia
    T88.3  Malignant hyperthermia due to anaesthesia
    T88.4  Failed or difficult intubation
    T88.5  Other complications of anaesthesia
    T88.6  Anaphylactic shock due to adverse effect of correct drug or medicament properly administered
    T88.7  Unspecified adverse effect of drug or medicament
    T88.8  Other specified complications of surgical and medical care, not elsewhere classified
    T88.9  Complication of surgical and medical care, unspecified
T90-T98  Sequelae of injuries, of poisoning and of other consequences of external causes
  T90  Sequelae of injuries of head
    T90.0  Sequelae of superficial injury of head
    T90.1  Sequelae of open wound of head
    T90.2  Sequelae of fracture of skull and facial bones
    T90.3  Sequelae of injury of cranial nerves
    T90.4  Sequelae of injury of eye and orbit
    T90.5  Sequelae of intracranial injury
    T90.8  Sequelae of other specified injuries of head
    T90.9  Sequelae of unspecified injury of head
  T91  Sequelae of injuries of neck and trunk
    T91.0  Sequelae of superficial injury and open wound of neck and trunk
    T91.1  Sequelae of fracture of spine
    T91.2  Sequelae of other fracture of thorax and pelvis
    T91.3  Sequelae of injury of spinal cord
    T91.4  Sequelae of injury of intrathoracic organs
    T91.5  Sequelae of injury of intra-abdominal and pelvic organs
    T91.8  Sequelae of other specified injuries of neck and trunk
    T91.9  Sequelae of unspecified injury of neck and trunk
  T92  Sequelae of injuries of upper limb
    T92.0  Sequelae of open wound of upper limb
    T92.1  Sequelae of fracture of arm
    T92.2  Sequelae of fracture at wrist and hand level
    T92.3  Sequelae of dislocation, sprain and strain of upper limb
    T92.4  Sequelae of injury of nerve of upper limb
    T92.5  Sequelae of injury of muscle and tendon of upper limb
    T92.6  Sequelae of crushing injury and traumatic amputation of upper limb
    T92.8  Sequelae of other specified injuries of upper limb
    T92.9  Sequelae of unspecified injury of upper limb
  T93  Sequelae of injuries of lower limb
    T93.0  Sequelae of open wound of lower limb
    T93.1  Sequelae of fracture of femur
    T93.2  Sequelae of other fractures of lower limb
    T93.3  Sequelae of dislocation, sprain and strain of lower limb
    T93.4  Sequelae of injury of nerve of lower limb
    T93.5  Sequelae of injury of muscle and tendon of lower limb
    T93.6  Sequelae of crushing injury and traumatic amputation of lower limb
    T93.8  Sequelae of other specified injuries of lower limb
    T93.9  Sequelae of unspecified injury of lower limb
  T94  Sequelae of injuries involving multiple and unspecified body regions
    T94.0  Sequelae of injuries involving multiple body regions
    T94.1  Sequelae of injuries, not specified by body region
  T95  Sequelae of burns, corrosions and frostbite
    T95.0  Sequelae of burn, corrosion and frostbite of head and neck
    T95.1  Sequelae of burn, corrosion and frostbite of trunk
    T95.2  Sequelae of burn, corrosion and frostbite of upper limb
    T95.3  Sequelae of burn, corrosion and frostbite of lower limb
    T95.4  Sequelae of burn and corrosion classifiable only according to extent of body surface involved
    T95.8  Sequelae of other specified burn, corrosion and frostbite
    T95.9  Sequelae of unspecified burn, corrosion and frostbite
  T96  Sequelae of poisoning by drugs, medicaments and biological substances
  T97  Sequelae of toxic effects of substances chiefly nonmedicinal as to source
  T98  Sequelae of other and unspecified effects of external causes
    T98.0  Sequelae of effects of foreign body entering through natural orifice
    T98.1  Sequelae of other and unspecified effects of external causes
    T98.2  Sequelae of certain early complications of trauma
    T98.3  Sequelae of complications of surgical and medical care, not elsewhere classified

20. External causes of morbidity and mortality (V01-Y98)
V01-V09  Pedestrian injured in transport accident
  V01  Pedestrian injured in collision with pedal cycle
    V01.0  Pedestrian injured in collision with pedal cycle: Nontraffic accident
    V01.1  Pedestrian injured in collision with pedal cycle: Traffic accident
    V01.9  Pedestrian injured in collision with pedal cycle: Unspecified whether traffic or nontraffic accident
  V02  Pedestrian injured in collision with two- or three-wheeled motor vehicle
    V02.0  Pedestrian injured in collision with two- or three-wheeled motor vehicle: Nontraffic accident
    V02.1  Pedestrian injured in collision with two- or three-wheeled motor vehicle: Traffic accident
    V02.9  Pedestrian injured in collision with two- or three-wheeled motor vehicle: Unspecified whether traffic or nontraffic accident
  V03  Pedestrian injured in collision with car, pick-up truck or van
    V03.0  Pedestrian injured in collision with car, pick-up truck or van: Nontraffic accident
    V03.1  Pedestrian injured in collision with car, pick-up truck or van: Traffic accident
    V03.9  Pedestrian injured in collision with car, pick-up truck or van: Unspecified whether traffic or nontraffic accident
  V04  Pedestrian injured in collision with heavy transport vehicle or bus
    V04.0  Pedestrian injured in collision with heavy transport vehicle or bus: Nontraffic accident
    V04.1  Pedestrian injured in collision with heavy transport vehicle or bus: Traffic accident
    V04.9  Pedestrian injured in collision with heavy transport vehicle or bus: Unspecified whether traffic or nontraffic accident
  V05  Pedestrian injured in collision with railway train or railway vehicle
    V05.0  Pedestrian injured in collision with railway train or railway vehicle: Nontraffic accident
    V05.1  Pedestrian injured in collision with railway train or railway vehicle: Traffic accident
    V05.9  Pedestrian injured in collision with railway train or railway vehicle: Unspecified whether traffic or nontraffic accident
  V06  Pedestrian injured in collision with other nonmotor vehicle
    V06.0  Pedestrian injured in collision with other nonmotor vehicle: Nontraffic accident
    V06.1  Pedestrian injured in collision with other nonmotor vehicle: Traffic accident
    V06.9  Pedestrian injured in collision with other nonmotor vehicle: Unspecified whether traffic or nontraffic accident
  V09  Pedestrian injured in other and unspecified transport accidents
    V09.0  Pedestrian injured in nontraffic accident involving other and unspecified motor vehicles
    V09.1  Pedestrian injured in unspecified nontraffic accident
    V09.2  Pedestrian injured in traffic accident involving other and unspecified motor vehicles
    V09.3  Pedestrian injured in unspecified traffic accident
    V09.9  Pedestrian injured in unspecified transport accident
V10-V19  Pedal cyclist injured in transport accident
  V10  Pedal cyclist injured in collision with pedestrian or animal
    V10.0  Pedal cyclist injured in collision with pedestrian or animal: Driver injured in nontraffic accident
    V10.1  Pedal cyclist injured in collision with pedestrian or animal: Passenger injured in nontraffic accident
    V10.2  Pedal cyclist injured in collision with pedestrian or animal: Unspecified pedal cyclist injured in nontraffic accident
    V10.3  Pedal cyclist injured in collision with pedestrian or animal: Person injured while boarding or alighting
    V10.4  Pedal cyclist injured in collision with pedestrian or animal: Driver injured in traffic accident
    V10.5  Pedal cyclist injured in collision with pedestrian or animal: Passenger injured in traffic accident
    V10.9  Pedal cyclist injured in collision with pedestrian or animal: Unspecified pedal cyclist injured in traffic accident
  V11  Pedal cyclist injured in collision with other pedal cycle
    V11.0  Pedal cyclist injured in collision with other pedal cycle: Driver injured in nontraffic accident
    V11.1  Pedal cyclist injured in collision with other pedal cycle: Passenger injured in nontraffic accident
    V11.2  Pedal cyclist injured in collision with other pedal cycle: Unspecified pedal cyclist injured in nontraffic accident
    V11.3  Pedal cyclist injured in collision with other pedal cycle: Person injured while boarding or alighting
    V11.4  Pedal cyclist injured in collision with other pedal cycle: Driver injured in traffic accident
    V11.5  Pedal cyclist injured in collision with other pedal cycle: Passenger injured in traffic accident
    V11.9  Pedal cyclist injured in collision with other pedal cycle: Unspecified pedal cyclist injured in traffic accident
  V12  Pedal cyclist injured in collision with two- or three-wheeled motor vehicle
    V12.0  Pedal cyclist injured in collision with two- or three-wheeled motor vehicle: Driver injured in nontraffic accident
    V12.1  Pedal cyclist injured in collision with two- or three-wheeled motor vehicle: Passenger injured in nontraffic accident
    V12.2  Pedal cyclist injured in collision with two- or three-wheeled motor vehicle: Unspecified pedal cyclist injured in nontraffic accident
    V12.3  Pedal cyclist injured in collision with two- or three-wheeled motor vehicle: Person injured while boarding or alighting
    V12.4  Pedal cyclist injured in collision with two- or three-wheeled motor vehicle: Driver injured in traffic accident
    V12.5  Pedal cyclist injured in collision with two- or three-wheeled motor vehicle: Passenger injured in traffic accident
    V12.9  Pedal cyclist injured in collision with two- or three-wheeled motor vehicle: Unspecified pedal cyclist injured in traffic accident
  V13  Pedal cyclist injured in collision with car, pick-up truck or van
    V13.0  Pedal cyclist injured in collision with car, pick-up truck or van: Driver injured in nontraffic accident
    V13.1  Pedal cyclist injured in collision with car, pick-up truck or van: Passenger injured in nontraffic accident
    V13.2  Pedal cyclist injured in collision with car, pick-up truck or van: Unspecified pedal cyclist injured in nontraffic accident
    V13.3  Pedal cyclist injured in collision with car, pick-up truck or van: Person injured while boarding or alighting
    V13.4  Pedal cyclist injured in collision with car, pick-up truck or van: Driver injured in traffic accident
    V13.5  Pedal cyclist injured in collision with car, pick-up truck or van: Passenger injured in traffic accident
    V13.9  Pedal cyclist injured in collision with car, pick-up truck or van: Unspecified pedal cyclist injured in traffic accident
  V14  Pedal cyclist injured in collision with heavy transport vehicle or bus
    V14.0  Pedal cyclist injured in collision with heavy transport vehicle or bus: Driver injured in nontraffic accident
    V14.1  Pedal cyclist injured in collision with heavy transport vehicle or bus: Passenger injured in nontraffic accident
    V14.2  Pedal cyclist injured in collision with heavy transport vehicle or bus: Unspecified pedal cyclist injured in nontraffic accident
    V14.3  Pedal cyclist injured in collision with heavy transport vehicle or bus: Person injured while boarding or alighting
    V14.4  Pedal cyclist injured in collision with heavy transport vehicle or bus: Driver injured in traffic accident
    V14.5  Pedal cyclist injured in collision with heavy transport vehicle or bus: Passenger injured in traffic accident
    V14.9  Pedal cyclist injured in collision with heavy transport vehicle or bus: Unspecified pedal cyclist injured in traffic accident
  V15  Pedal cyclist injured in collision with railway train or railway vehicle
    V15.0  Pedal cyclist injured in collision with railway train or railway vehicle: Driver injured in nontraffic accident
    V15.1  Pedal cyclist injured in collision with railway train or railway vehicle: Passenger injured in nontraffic accident
    V15.2  Pedal cyclist injured in collision with railway train or railway vehicle: Unspecified pedal cyclist injured in nontraffic accident
    V15.3  Pedal cyclist injured in collision with railway train or railway vehicle: Person injured while boarding or alighting
    V15.4  Pedal cyclist injured in collision with railway train or railway vehicle: Driver injured in traffic accident
    V15.5  Pedal cyclist injured in collision with railway train or railway vehicle: Passenger injured in traffic accident
    V15.9  Pedal cyclist injured in collision with railway train or railway vehicle: Unspecified pedal cyclist injured in traffic accident
  V16  Pedal cyclist injured in collision with other nonmotor vehicle
    V16.0  Pedal cyclist injured in collision with other nonmotor vehicle: Driver injured in nontraffic accident
    V16.1  Pedal cyclist injured in collision with other nonmotor vehicle: Passenger injured in nontraffic accident
    V16.2  Pedal cyclist injured in collision with other nonmotor vehicle: Unspecified pedal cyclist injured in nontraffic accident
    V16.3  Pedal cyclist injured in collision with other nonmotor vehicle: Person injured while boarding or alighting
    V16.4  Pedal cyclist injured in collision with other nonmotor vehicle: Driver injured in traffic accident
    V16.5  Pedal cyclist injured in collision with other nonmotor vehicle: Passenger injured in traffic accident
    V16.9  Pedal cyclist injured in collision with other nonmotor vehicle: Unspecified pedal cyclist injured in traffic accident
  V17  Pedal cyclist injured in collision with fixed or stationary object
    V17.0  Pedal cyclist injured in collision with fixed or stationary object: Driver injured in nontraffic accident
    V17.1  Pedal cyclist injured in collision with fixed or stationary object: Passenger injured in nontraffic accident
    V17.2  Pedal cyclist injured in collision with fixed or stationary object: Unspecified pedal cyclist injured in nontraffic accident
    V17.3  Pedal cyclist injured in collision with fixed or stationary object: Person injured while boarding or alighting
    V17.4  Pedal cyclist injured in collision with fixed or stationary object: Driver injured in traffic accident
    V17.5  Pedal cyclist injured in collision with fixed or stationary object: Passenger injured in traffic accident
    V17.9  Pedal cyclist injured in collision with fixed or stationary object: Unspecified pedal cyclist injured in traffic accident
  V18  Pedal cyclist injured in noncollision transport accident
    V18.0  Pedal cyclist injured in noncollision transport accident: Driver injured in nontraffic accident
    V18.1  Pedal cyclist injured in noncollision transport accident: Passenger injured in nontraffic accident
    V18.2  Pedal cyclist injured in noncollision transport accident: Unspecified pedal cyclist injured in nontraffic accident
    V18.3  Pedal cyclist injured in noncollision transport accident: Person injured while boarding or alighting
    V18.4  Pedal cyclist injured in noncollision transport accident: Driver injured in traffic accident
    V18.5  Pedal cyclist injured in noncollision transport accident: Passenger injured in traffic accident
    V18.9  Pedal cyclist injured in noncollision transport accident: Unspecified pedal cyclist injured in traffic accident
  V19  Pedal cyclist injured in other and unspecified transport accidents
    V19.0  Driver injured in collision with other and unspecified motor vehicles in nontraffic accident
    V19.1  Passenger injured in collision with other and unspecified motor vehicles in nontraffic accident
    V19.2  Unspecified pedal cyclist injured in collision with other and unspecified motor vehicles in nontraffic accident
    V19.3  Pedal cyclist [any] injured in unspecified nontraffic accident
    V19.4  Driver injured in collision with other and unspecified motor vehicles in traffic accident
    V19.5  Passenger injured in collision with other and unspecified motor vehicles in traffic accident
    V19.6  Unspecified pedal cyclist injured in collision with other and unspecified motor vehicles in traffic accident
    V19.8  Pedal cyclist [any] injured in other specified transport accidents
    V19.9  Pedal cyclist [any] injured in unspecified traffic accident
V20-V29  Motorcycle rider injured in transport accident
  V20  Motorcycle rider injured in collision with pedestrian or animal
    V20.0  Motorcycle rider injured in collision with pedestrian or animal: Driver injured in nontraffic accident
    V20.1  Motorcycle rider injured in collision with pedestrian or animal: Passenger injured in nontraffic accident
    V20.2  Motorcycle rider injured in collision with pedestrian or animal: Unspecified motorcycle rider injured in nontraffic accident
    V20.3  Motorcycle rider injured in collision with pedestrian or animal: Person injured while boarding or alighting
    V20.4  Motorcycle rider injured in collision with pedestrian or animal: Driver injured in traffic accident
    V20.5  Motorcycle rider injured in collision with pedestrian or animal: Passenger injured in traffic accident
    V20.9  Motorcycle rider injured in collision with pedestrian or animal: Unspecified motorcycle rider injured in traffic accident
  V21  Motorcycle rider injured in collision with pedal cycle
    V21.0  Motorcycle rider injured in collision with pedal cycle: Driver injured in nontraffic accident
    V21.1  Motorcycle rider injured in collision with pedal cycle: Passenger injured in nontraffic accident
    V21.2  Motorcycle rider injured in collision with pedal cycle: Unspecified motorcycle rider injured in nontraffic accident
    V21.3  Motorcycle rider injured in collision with pedal cycle: Person injured while boarding or alighting
    V21.4  Motorcycle rider injured in collision with pedal cycle: Driver injured in traffic accident
    V21.5  Motorcycle rider injured in collision with pedal cycle: Passenger injured in traffic accident
    V21.9  Motorcycle rider injured in collision with pedal cycle: Unspecified motorcycle rider injured in traffic accident
  V22  Motorcycle rider injured in collision with two- or three-wheeled motor vehicle
    V22.0  Motorcycle rider injured in collision with two- or three-wheeled motor vehicle: Driver injured in nontraffic accident
    V22.1  Motorcycle rider injured in collision with two- or three-wheeled motor vehicle: Passenger injured in nontraffic accident
    V22.2  Motorcycle rider injured in collision with two- or three-wheeled motor vehicle: Unspecified motorcycle rider injured in nontraffic accident
    V22.3  Motorcycle rider injured in collision with two- or three-wheeled motor vehicle: Person injured while boarding or alighting
    V22.4  Motorcycle rider injured in collision with two- or three-wheeled motor vehicle: Driver injured in traffic accident
    V22.5  Motorcycle rider injured in collision with two- or three-wheeled motor vehicle: Passenger injured in traffic accident
    V22.9  Motorcycle rider injured in collision with two- or three-wheeled motor vehicle: Unspecified motorcycle rider injured in traffic accident
  V23  Motorcycle rider injured in collision with car, pick-up truck or van
    V23.0  Motorcycle rider injured in collision with car, pick-up truck or van: Driver injured in nontraffic accident
    V23.1  Motorcycle rider injured in collision with car, pick-up truck or van: Passenger injured in nontraffic accident
    V23.2  Motorcycle rider injured in collision with car, pick-up truck or van: Unspecified motorcycle rider injured in nontraffic accident
    V23.3  Motorcycle rider injured in collision with car, pick-up truck or van: Person injured while boarding or alighting
    V23.4  Motorcycle rider injured in collision with car, pick-up truck or van: Driver injured in traffic accident
    V23.5  Motorcycle rider injured in collision with car, pick-up truck or van: Passenger injured in traffic accident
    V23.9  Motorcycle rider injured in collision with car, pick-up truck or van: Unspecified motorcycle rider injured in traffic accident
  V24  Motorcycle rider injured in collision with heavy transport vehicle or bus
    V24.0  Motorcycle rider injured in collision with heavy transport vehicle or bus: Driver injured in nontraffic accident
    V24.1  Motorcycle rider injured in collision with heavy transport vehicle or bus: Passenger injured in nontraffic accident
    V24.2  Motorcycle rider injured in collision with heavy transport vehicle or bus: Unspecified motorcycle rider injured in nontraffic accident
    V24.3  Motorcycle rider injured in collision with heavy transport vehicle or bus: Person injured while boarding or alighting
    V24.4  Motorcycle rider injured in collision with heavy transport vehicle or bus: Driver injured in traffic accident
    V24.5  Motorcycle rider injured in collision with heavy transport vehicle or bus: Passenger injured in traffic accident
    V24.9  Motorcycle rider injured in collision with heavy transport vehicle or bus: Unspecified motorcycle rider injured in traffic accident
  V25  Motorcycle rider injured in collision with railway train or railway vehicle
    V25.0  Motorcycle rider injured in collision with railway train or railway vehicle: Driver injured in nontraffic accident
    V25.1  Motorcycle rider injured in collision with railway train or railway vehicle: Passenger injured in nontraffic accident
    V25.2  Motorcycle rider injured in collision with railway train or railway vehicle: Unspecified motorcycle rider injured in nontraffic accident
    V25.3  Motorcycle rider injured in collision with railway train or railway vehicle: Person injured while boarding or alighting
    V25.4  Motorcycle rider injured in collision with railway train or railway vehicle: Driver injured in traffic accident
    V25.5  Motorcycle rider injured in collision with railway train or railway vehicle: Passenger injured in traffic accident
    V25.9  Motorcycle rider injured in collision with railway train or railway vehicle: Unspecified motorcycle rider injured in traffic accident
  V26  Motorcycle rider injured in collision with other nonmotor vehicle
    V26.0  Motorcycle rider injured in collision with other nonmotor vehicle: Driver injured in nontraffic accident
    V26.1  Motorcycle rider injured in collision with other nonmotor vehicle: Passenger injured in nontraffic accident
    V26.2  Motorcycle rider injured in collision with other nonmotor vehicle: Unspecified motorcycle rider injured in nontraffic accident
    V26.3  Motorcycle rider injured in collision with other nonmotor vehicle: Person injured while boarding or alighting
    V26.4  Motorcycle rider injured in collision with other nonmotor vehicle: Driver injured in traffic accident
    V26.5  Motorcycle rider injured in collision with other nonmotor vehicle: Passenger injured in traffic accident
    V26.9  Motorcycle rider injured in collision with other nonmotor vehicle: Unspecified motorcycle rider injured in traffic accident
  V27  Motorcycle rider injured in collision with fixed or stationary object
    V27.0  Motorcycle rider injured in collision with fixed or stationary object: Driver injured in nontraffic accident
    V27.1  Motorcycle rider injured in collision with fixed or stationary object: Passenger injured in nontraffic accident
    V27.2  Motorcycle rider injured in collision with fixed or stationary object: Unspecified motorcycle rider injured in nontraffic accident
    V27.3  Motorcycle rider injured in collision with fixed or stationary object: Person injured while boarding or alighting
    V27.4  Motorcycle rider injured in collision with fixed or stationary object: Driver injured in traffic accident
    V27.5  Motorcycle rider injured in collision with fixed or stationary object: Passenger injured in traffic accident
    V27.9  Motorcycle rider injured in collision with fixed or stationary object: Unspecified motorcycle rider injured in traffic accident
  V28  Motorcycle rider injured in noncollision transport accident
    V28.0  Motorcycle rider injured in noncollision transport accident: Driver injured in nontraffic accident
    V28.1  Motorcycle rider injured in noncollision transport accident: Passenger injured in nontraffic accident
    V28.2  Motorcycle rider injured in noncollision transport accident: Unspecified motorcycle rider injured in nontraffic accident
    V28.3  Motorcycle rider injured in noncollision transport accident: Person injured while boarding or alighting
    V28.4  Motorcycle rider injured in noncollision transport accident: Driver injured in traffic accident
    V28.5  Motorcycle rider injured in noncollision transport accident: Passenger injured in traffic accident
    V28.9  Motorcycle rider injured in noncollision transport accident: Unspecified motorcycle rider injured in traffic accident
  V29  Motorcycle rider injured in other and unspecified transport accidents
    V29.0  Driver injured in collision with other and unspecified motor vehicles in nontraffic accident
    V29.1  Passenger injured in collision with other and unspecified motor vehicles in nontraffic accident
    V29.2  Unspecified motorcycle rider injured in collision with other and unspecified motor vehicles in nontraffic accident
    V29.3  Motorcycle rider [any] injured in unspecified nontraffic accident
    V29.4  Driver injured in collision with other and unspecified motor vehicles in traffic accident
    V29.5  Passenger injured in collision with other and unspecified motor vehicles in traffic accident
    V29.6  Unspecified motorcycle rider injured in collision with other and unspecified motor vehicles in traffic accident
    V29.8  Motorcycle rider [any] injured in other specified transport accidents
    V29.9  Motorcycle rider [any] injured in unspecified traffic accident
V30-V39  Occupant of three-wheeled motor vehicle injured in transport accident
  V30  Occupant of three-wheeled motor vehicle injured in collision with pedestrian or animal
    V30.0  Occupant of three-wheeled motor vehicle injured in collision with pedestrian or animal: Driver injured in nontraffic accident
    V30.1  Occupant of three-wheeled motor vehicle injured in collision with pedestrian or animal: Passenger injured in nontraffic accident
    V30.2  Occupant of three-wheeled motor vehicle injured in collision with pedestrian or animal: Person on outside of vehicle injured in nontraffic accident
    V30.3  Occupant of three-wheeled motor vehicle injured in collision with pedestrian or animal: Unspecified occupant of three-wheeled motor vehicle injured in nontraffic accident
    V30.4  Occupant of three-wheeled motor vehicle injured in collision with pedestrian or animal: Person injured while boarding or alighting
    V30.5  Occupant of three-wheeled motor vehicle injured in collision with pedestrian or animal: Driver injured in traffic accident
    V30.6  Occupant of three-wheeled motor vehicle injured in collision with pedestrian or animal: Passenger injured in traffic accident
    V30.7  Occupant of three-wheeled motor vehicle injured in collision with pedestrian or animal: Person on outside of vehicle injured in traffic accident
    V30.9  Occupant of three-wheeled motor vehicle injured in collision with pedestrian or animal: Unspecified occupant of three-wheeled motor vehicle injured in traffic accident
  V31  Occupant of three-wheeled motor vehicle injured in collision with pedal cycle
    V31.0  Occupant of three-wheeled motor vehicle injured in collision with pedal cycle: Driver injured in nontraffic accident
    V31.1  Occupant of three-wheeled motor vehicle injured in collision with pedal cycle: Passenger injured in nontraffic accident
    V31.2  Occupant of three-wheeled motor vehicle injured in collision with pedal cycle: Person on outside of vehicle injured in nontraffic accident
    V31.3  Occupant of three-wheeled motor vehicle injured in collision with pedal cycle: Unspecified occupant of three-wheeled motor vehicle injured in nontraffic accident
    V31.4  Occupant of three-wheeled motor vehicle injured in collision with pedal cycle: Person injured while boarding or alighting
    V31.5  Occupant of three-wheeled motor vehicle injured in collision with pedal cycle: Driver injured in traffic accident
    V31.6  Occupant of three-wheeled motor vehicle injured in collision with pedal cycle: Passenger injured in traffic accident
    V31.7  Occupant of three-wheeled motor vehicle injured in collision with pedal cycle: Person on outside of vehicle injured in traffic accident
    V31.9  Occupant of three-wheeled motor vehicle injured in collision with pedal cycle: Unspecified occupant of three-wheeled motor vehicle injured in traffic accident
  V32  Occupant of three-wheeled motor vehicle injured in collision with two- or three-wheeled motor vehicle
    V32.0  Occupant of three-wheeled motor vehicle injured in collision with two- or three-wheeled motor vehicle: Driver injured in nontraffic accident
    V32.1  Occupant of three-wheeled motor vehicle injured in collision with two- or three-wheeled motor vehicle: Passenger injured in nontraffic accident
    V32.2  Occupant of three-wheeled motor vehicle injured in collision with two- or three-wheeled motor vehicle: Person on outside of vehicle injured in nontraffic accident
    V32.3  Occupant of three-wheeled motor vehicle injured in collision with two- or three-wheeled motor vehicle: Unspecified occupant of three-wheeled motor vehicle injured in nontraffic accident
    V32.4  Occupant of three-wheeled motor vehicle injured in collision with two- or three-wheeled motor vehicle: Person injured while boarding or alighting
    V32.5  Occupant of three-wheeled motor vehicle injured in collision with two- or three-wheeled motor vehicle: Driver injured in traffic accident
    V32.6  Occupant of three-wheeled motor vehicle injured in collision with two- or three-wheeled motor vehicle: Passenger injured in traffic accident
    V32.7  Occupant of three-wheeled motor vehicle injured in collision with two- or three-wheeled motor vehicle: Person on outside of vehicle injured in traffic accident
    V32.9  Occupant of three-wheeled motor vehicle injured in collision with two- or three-wheeled motor vehicle: Unspecified occupant of three-wheeled motor vehicle injured in traffic accident
  V33  Occupant of three-wheeled motor vehicle injured in collision with car, pick-up truck or van
    V33.0  Occupant of three-wheeled motor vehicle injured in collision with car, pick-up truck or van: Driver injured in nontraffic accident
    V33.1  Occupant of three-wheeled motor vehicle injured in collision with car, pick-up truck or van: Passenger injured in nontraffic accident
    V33.2  Occupant of three-wheeled motor vehicle injured in collision with car, pick-up truck or van: Person on outside of vehicle injured in nontraffic accident
    V33.3  Occupant of three-wheeled motor vehicle injured in collision with car, pick-up truck or van: Unspecified occupant of three-wheeled motor vehicle injured in nontraffic accident
    V33.4  Occupant of three-wheeled motor vehicle injured in collision with car, pick-up truck or van: Person injured while boarding or alighting
    V33.5  Occupant of three-wheeled motor vehicle injured in collision with car, pick-up truck or van: Driver injured in traffic accident
    V33.6  Occupant of three-wheeled motor vehicle injured in collision with car, pick-up truck or van: Passenger injured in traffic accident
    V33.7  Occupant of three-wheeled motor vehicle injured in collision with car, pick-up truck or van: Person on outside of vehicle injured in traffic accident
    V33.9  Occupant of three-wheeled motor vehicle injured in collision with car, pick-up truck or van: Unspecified occupant of three-wheeled motor vehicle injured in traffic accident
  V34  Occupant of three-wheeled motor vehicle injured in collision with heavy transport vehicle or bus
    V34.0  Occupant of three-wheeled motor vehicle injured in collision with heavy transport vehicle or bus: Driver injured in nontraffic accident
    V34.1  Occupant of three-wheeled motor vehicle injured in collision with heavy transport vehicle or bus: Passenger injured in nontraffic accident
    V34.2  Occupant of three-wheeled motor vehicle injured in collision with heavy transport vehicle or bus: Person on outside of vehicle injured in nontraffic accident
    V34.3  Occupant of three-wheeled motor vehicle injured in collision with heavy transport vehicle or bus: Unspecified occupant of three-wheeled motor vehicle injured in nontraffic accident
    V34.4  Occupant of three-wheeled motor vehicle injured in collision with heavy transport vehicle or bus: Person injured while boarding or alighting
    V34.5  Occupant of three-wheeled motor vehicle injured in collision with heavy transport vehicle or bus: Driver injured in traffic accident
    V34.6  Occupant of three-wheeled motor vehicle injured in collision with heavy transport vehicle or bus: Passenger injured in traffic accident
    V34.7  Occupant of three-wheeled motor vehicle injured in collision with heavy transport vehicle or bus: Person on outside of vehicle injured in traffic accident
    V34.9  Occupant of three-wheeled motor vehicle injured in collision with heavy transport vehicle or bus: Unspecified occupant of three-wheeled motor vehicle injured in traffic accident
  V35  Occupant of three-wheeled motor vehicle injured in collision with railway train or railway vehicle
    V35.0  Occupant of three-wheeled motor vehicle injured in collision with railway train or railway vehicle: Driver injured in nontraffic accident
    V35.1  Occupant of three-wheeled motor vehicle injured in collision with railway train or railway vehicle: Passenger injured in nontraffic accident
    V35.2  Occupant of three-wheeled motor vehicle injured in collision with railway train or railway vehicle: Person on outside of vehicle injured in nontraffic accident
    V35.3  Occupant of three-wheeled motor vehicle injured in collision with railway train or railway vehicle: Unspecified occupant of three-wheeled motor vehicle injured in nontraffic accident
    V35.4  Occupant of three-wheeled motor vehicle injured in collision with railway train or railway vehicle: Person injured while boarding or alighting
    V35.5  Occupant of three-wheeled motor vehicle injured in collision with railway train or railway vehicle: Driver injured in traffic accident
    V35.6  Occupant of three-wheeled motor vehicle injured in collision with railway train or railway vehicle: Passenger injured in traffic accident
    V35.7  Occupant of three-wheeled motor vehicle injured in collision with railway train or railway vehicle: Person on outside of vehicle injured in traffic accident
    V35.9  Occupant of three-wheeled motor vehicle injured in collision with railway train or railway vehicle: Unspecified occupant of three-wheeled motor vehicle injured in traffic accident
  V36  Occupant of three-wheeled motor vehicle injured in collision with other nonmotor vehicle
    V36.0  Occupant of three-wheeled motor vehicle injured in collision with other nonmotor vehicle: Driver injured in nontraffic accident
    V36.1  Occupant of three-wheeled motor vehicle injured in collision with other nonmotor vehicle: Passenger injured in nontraffic accident
    V36.2  Occupant of three-wheeled motor vehicle injured in collision with other nonmotor vehicle: Person on outside of vehicle injured in nontraffic accident
    V36.3  Occupant of three-wheeled motor vehicle injured in collision with other nonmotor vehicle: Unspecified occupant of three-wheeled motor vehicle injured in nontraffic accident
    V36.4  Occupant of three-wheeled motor vehicle injured in collision with other nonmotor vehicle: Person injured while boarding or alighting
    V36.5  Occupant of three-wheeled motor vehicle injured in collision with other nonmotor vehicle: Driver injured in traffic accident
    V36.6  Occupant of three-wheeled motor vehicle injured in collision with other nonmotor vehicle: Passenger injured in traffic accident
    V36.7  Occupant of three-wheeled motor vehicle injured in collision with other nonmotor vehicle: Person on outside of vehicle injured in traffic accident
    V36.9  Occupant of three-wheeled motor vehicle injured in collision with other nonmotor vehicle: Unspecified occupant of three-wheeled motor vehicle injured in traffic accident
  V37  Occupant of three-wheeled motor vehicle injured in collision with fixed or stationary object
    V37.0  Occupant of three-wheeled motor vehicle injured in collision with fixed or stationary object: Driver injured in nontraffic accident
    V37.1  Occupant of three-wheeled motor vehicle injured in collision with fixed or stationary object: Passenger injured in nontraffic accident
    V37.2  Occupant of three-wheeled motor vehicle injured in collision with fixed or stationary object: Person on outside of vehicle injured in nontraffic accident
    V37.3  Occupant of three-wheeled motor vehicle injured in collision with fixed or stationary object: Unspecified occupant of three-wheeled motor vehicle injured in nontraffic accident
    V37.4  Occupant of three-wheeled motor vehicle injured in collision with fixed or stationary object: Person injured while boarding or alighting
    V37.5  Occupant of three-wheeled motor vehicle injured in collision with fixed or stationary object: Driver injured in traffic accident
    V37.6  Occupant of three-wheeled motor vehicle injured in collision with fixed or stationary object: Passenger injured in traffic accident
    V37.7  Occupant of three-wheeled motor vehicle injured in collision with fixed or stationary object: Person on outside of vehicle injured in traffic accident
    V37.9  Occupant of three-wheeled motor vehicle injured in collision with fixed or stationary object: Unspecified occupant of three-wheeled motor vehicle injured in traffic accident
  V38  Occupant of three-wheeled motor vehicle injured in noncollision transport accident
    V38.0  Occupant of three-wheeled motor vehicle injured in noncollision transport accident: Driver injured in nontraffic accident
    V38.1  Occupant of three-wheeled motor vehicle injured in noncollision transport accident: Passenger injured in nontraffic accident
    V38.2  Occupant of three-wheeled motor vehicle injured in noncollision transport accident: Person on outside of vehicle injured in nontraffic accident
    V38.3  Occupant of three-wheeled motor vehicle injured in noncollision transport accident: Unspecified occupant of three-wheeled motor vehicle injured in nontraffic accident
    V38.4  Occupant of three-wheeled motor vehicle injured in noncollision transport accident: Person injured while boarding or alighting
    V38.5  Occupant of three-wheeled motor vehicle injured in noncollision transport accident: Driver injured in traffic accident
    V38.6  Occupant of three-wheeled motor vehicle injured in noncollision transport accident: Passenger injured in traffic accident
    V38.7  Occupant of three-wheeled motor vehicle injured in noncollision transport accident: Person on outside of vehicle injured in traffic accident
    V38.9  Occupant of three-wheeled motor vehicle injured in noncollision transport accident: Unspecified occupant of three-wheeled motor vehicle injured in traffic accident
  V39  Occupant of three-wheeled motor vehicle injured in other and unspecified transport accidents
    V39.0  Driver injured in collision with other and unspecified motor vehicles in nontraffic accident
    V39.1  Passenger injured in collision with other and unspecified motor vehicles in nontraffic accident
    V39.2  Unspecified occupant of three-wheeled motor vehicle injured in collision with other and unspecified motor vehicles in nontraffic accident
    V39.3  Occupant [any] of three-wheeled motor vehicle injured in unspecified nontraffic accident
    V39.4  Driver injured in collision with other and unspecified motor vehicles in traffic accident
    V39.5  Passenger injured in collision with other and unspecified motor vehicles in traffic accident
    V39.6  Unspecified occupant of three-wheeled motor vehicle injured in collision with other and unspecified motor vehicles in traffic accident
    V39.8  Occupant [any] of three-wheeled motor vehicle injured in other specified transport accidents
    V39.9  Occupant [any] of three-wheeled motor vehicle injured in unspecified traffic accident
V40-V49  Car occupant injured in transport accident
  V40  Car occupant injured in collision with pedestrian or animal
    V40.0  Car occupant injured in collision with pedestrian or animal: Driver injured in nontraffic accident
    V40.1  Car occupant injured in collision with pedestrian or animal: Passenger injured in nontraffic accident
    V40.2  Car occupant injured in collision with pedestrian or animal: Person on outside of vehicle injured in nontraffic accident
    V40.3  Car occupant injured in collision with pedestrian or animal: Unspecified car occupant injured in nontraffic accident
    V40.4  Car occupant injured in collision with pedestrian or animal: Person injured while boarding or alighting
    V40.5  Car occupant injured in collision with pedestrian or animal: Driver injured in traffic accident
    V40.6  Car occupant injured in collision with pedestrian or animal: Passenger injured in traffic accident
    V40.7  Car occupant injured in collision with pedestrian or animal: Person on outside of vehicle injured in traffic accident
    V40.9  Car occupant injured in collision with pedestrian or animal: Unspecified car occupant injured in traffic accident
  V41  Car occupant injured in collision with pedal cycle
    V41.0  Car occupant injured in collision with pedal cycle: Driver injured in nontraffic accident
    V41.1  Car occupant injured in collision with pedal cycle: Passenger injured in nontraffic accident
    V41.2  Car occupant injured in collision with pedal cycle: Person on outside of vehicle injured in nontraffic accident
    V41.3  Car occupant injured in collision with pedal cycle: Unspecified car occupant injured in nontraffic accident
    V41.4  Car occupant injured in collision with pedal cycle: Person injured while boarding or alighting
    V41.5  Car occupant injured in collision with pedal cycle: Driver injured in traffic accident
    V41.6  Car occupant injured in collision with pedal cycle: Passenger injured in traffic accident
    V41.7  Car occupant injured in collision with pedal cycle: Person on outside of vehicle injured in traffic accident
    V41.9  Car occupant injured in collision with pedal cycle: Unspecified car occupant injured in traffic accident
  V42  Car occupant injured in collision with two- or three-wheeled motor vehicle
    V42.0  Car occupant injured in collision with two- or three-wheeled motor vehicle: Driver injured in nontraffic accident
    V42.1  Car occupant injured in collision with two- or three-wheeled motor vehicle: Passenger injured in nontraffic accident
    V42.2  Car occupant injured in collision with two- or three-wheeled motor vehicle: Person on outside of vehicle injured in nontraffic accident
    V42.3  Car occupant injured in collision with two- or three-wheeled motor vehicle: Unspecified car occupant injured in nontraffic accident
    V42.4  Car occupant injured in collision with two- or three-wheeled motor vehicle: Person injured while boarding or alighting
    V42.5  Car occupant injured in collision with two- or three-wheeled motor vehicle: Driver injured in traffic accident
    V42.6  Car occupant injured in collision with two- or three-wheeled motor vehicle: Passenger injured in traffic accident
    V42.7  Car occupant injured in collision with two- or three-wheeled motor vehicle: Person on outside of vehicle injured in traffic accident
    V42.9  Car occupant injured in collision with two- or three-wheeled motor vehicle: Unspecified car occupant injured in traffic accident
  V43  Car occupant injured in collision with car, pick-up truck or van
    V43.0  Car occupant injured in collision with car, pick-up truck or van: Driver injured in nontraffic accident
    V43.1  Car occupant injured in collision with car, pick-up truck or van: Passenger injured in nontraffic accident
    V43.2  Car occupant injured in collision with car, pick-up truck or van: Person on outside of vehicle injured in nontraffic accident
    V43.3  Car occupant injured in collision with car, pick-up truck or van: Unspecified car occupant injured in nontraffic accident
    V43.4  Car occupant injured in collision with car, pick-up truck or van: Person injured while boarding or alighting
    V43.5  Car occupant injured in collision with car, pick-up truck or van: Driver injured in traffic accident
    V43.6  Car occupant injured in collision with car, pick-up truck or van: Passenger injured in traffic accident
    V43.7  Car occupant injured in collision with car, pick-up truck or van: Person on outside of vehicle injured in traffic accident
    V43.9  Car occupant injured in collision with car, pick-up truck or van: Unspecified car occupant injured in traffic accident
  V44  Car occupant injured in collision with heavy transport vehicle or bus
    V44.0  Car occupant injured in collision with heavy transport vehicle or bus: Driver injured in nontraffic accident
    V44.1  Car occupant injured in collision with heavy transport vehicle or bus: Passenger injured in nontraffic accident
    V44.2  Car occupant injured in collision with heavy transport vehicle or bus: Person on outside of vehicle injured in nontraffic accident
    V44.3  Car occupant injured in collision with heavy transport vehicle or bus: Unspecified car occupant injured in nontraffic accident
    V44.4  Car occupant injured in collision with heavy transport vehicle or bus: Person injured while boarding or alighting
    V44.5  Car occupant injured in collision with heavy transport vehicle or bus: Driver injured in traffic accident
    V44.6  Car occupant injured in collision with heavy transport vehicle or bus: Passenger injured in traffic accident
    V44.7  Car occupant injured in collision with heavy transport vehicle or bus: Person on outside of vehicle injured in traffic accident
    V44.9  Car occupant injured in collision with heavy transport vehicle or bus: Unspecified car occupant injured in traffic accident
  V45  Car occupant injured in collision with railway train or railway vehicle
    V45.0  Car occupant injured in collision with railway train or railway vehicle: Driver injured in nontraffic accident
    V45.1  Car occupant injured in collision with railway train or railway vehicle: Passenger injured in nontraffic accident
    V45.2  Car occupant injured in collision with railway train or railway vehicle: Person on outside of vehicle injured in nontraffic accident
    V45.3  Car occupant injured in collision with railway train or railway vehicle: Unspecified car occupant injured in nontraffic accident
    V45.4  Car occupant injured in collision with railway train or railway vehicle: Person injured while boarding or alighting
    V45.5  Car occupant injured in collision with railway train or railway vehicle: Driver injured in traffic accident
    V45.6  Car occupant injured in collision with railway train or railway vehicle: Passenger injured in traffic accident
